YIL024C (SGD:S000001286)
Organism: Saccharomyces cerevisiae S288C
Type: Gene Ontology causal activity model

Annotated activities:
- ATG45 has glycogen binding; occurs in autophagosome; part of glycophagy (part of cellular response to nitrogen starvation) [direct assay, mutant phenotype: PMID 38832010]
- ATG45 has glycogen binding; part of glycophagy (part of ascospore formation) [direct assay, mutant phenotype: PMID 38832010]
Other statements:
- ATG45 (active in cytosol (existence overlaps cellular response to nitrogen starvation)) [direct assay: PMID 38832010]